# Hormonally up-regulated neu tumor-associated kinase (gene HUNK, UniProt P57058, HMDBP01241, locus 21q22.1); also called B19, Serine/threonine-protein kinase MAK-V

Organism: Homo sapiens
Type: enzyme
EC: 2.7.11.1
General function: Involved in protein serine/threonine kinase activity
Specific function: ATP + a protein = ADP + a phosphoprotein
Domains: Pkinase (PF00069)

## Associated metabolites
Adenosine triphosphate; ADP

## Gene Ontology
Function: protein kinase activity; protein serine/threonine kinase activity; nucleoside binding; binding; catalytic activity; transferase activity; transferase activity, transferring phosphorus-containing groups; kinase activity; purine nucleoside binding; adenyl nucleotide binding; adenyl ribonucleotide binding; atp binding
Process: metabolic process; cellular metabolic process; phosphorus metabolic process; protein amino acid phosphorylation; phosphate metabolic process; phosphorylation

## References
PMID 17344846, PMID 17203973